STAT6 modulates pro-colitis and pro-cancer responses
Signal transducer and activator of transcription 6 as a target in colon cancer therapy. Yael Delgado-Ramirez, et al. Oncol Lett. 2020 Jul;20(1):455-464. PMC7285805, Figure 1

STAT6 modulates pro-colitis and pro-cancer responses. The IL-13/STAT6 signaling pathway appears to be detrimental to the function of intestinal epithelial cells in subjects with ulcerative colitis or Crohn's disease, in which nuclear pSTAT6 is significantly increased in the colonic epithelium. IL-13 signaling alters the expression of proteins, including the pore-forming tight junction protein claudin-2, matriptase, prostasin and serotonin, involved in epithelial barrier permeability and gastrointestinal barrier function via STAT6. In addition, IL-13 produced by CD4+ T helper 2 cells favors STAT6 phosphorylation in mast cells, B cells and macrophages during the development of colitis, suggesting that STAT6 signaling in immune cells favors the progression of the disease. In the tumor microenvironment, STAT6 coordinates both polyp cell proliferation and myeloid-derived suppressor cell expansion. Furthermore, the IL-4/STAT6 signaling pathway induces the expression of anti-apoptotic proteins and the growth of epithelial colon cancer cells. STAT6 activation prompts the differentiation of infiltrating macrophages into a tumor-associated phenotype with pro-tumoral functions; these M2 macrophages promote mucosal repair through the activation of the Wnt signaling pathway. However, mutations that cause aberrant Wnt signaling are responsible for polyp development in the small intestine and colon. Additionally, the exposure to IL-13 enhances the expression of epithelial-to-mesenchymal transition-promoting factors, resulting in a decrease in adhesion, migration, invasion and metastatic colonization. pSTAT6, phosphorylated signal transducer and activator of transcription 6; IL-R, interleukin receptor; TAMs, tumor-associated macrophages; MDSC, myeloid-derived suppressor cell.

Candidate Homo sapiens genes, from OCR of the figure and alias matching: TAM, CD4, TOE1
